Pathway: tricarboxylic acid cycle
Organism: Salmonella enteritidis PT4 (strain P125109)

Class: Carbohydrate metabolism

Sub-pathway: succinate from succinyl-CoA (ligase route)
Step 1 of 1: Succinate--CoA ligase [ADP-forming] subunit beta, gene sucC (SEN0688), UniProt B5QWG8, EC 6.2.1.5
  succinyl-CoA + ADP + phosphate => succinate + ATP + CoA [RHEA:17661]
  succinyl-CoA + GDP + phosphate => GTP + succinate + CoA [RHEA:22120]
  Cofactors: Mg(2+)
  Function: Succinyl-CoA synthetase functions in the citric acid cycle (TCA), coupling the hydrolysis of succinyl-CoA to the synthesis of either ATP or GTP and thus represents the only step of substrate-level phosphorylation in the TCA. The beta subunit provides nucleotide specificity of the enzyme and binds the substrate succinate, while the binding sites for coenzyme A and phosphate are found in the alpha subunit.
  Evidence for the pathway: by sequence model
